Text mining of the figure suggests these Homo sapiens genes: CD69, LCK, LAT, VAV1

Caption: α4β1 outside-in signalling induced CD25 expression, co-stimulation of CD69 expression and activation of the MAPK ERK pathway. Unlike TCR signalling, ERK activation occurred independently of TCR ESC proteins. In contrast, TCR ESC proteins were required for the induction of CD25 and co-stimulation of CD69 by α4β1 outside-in signalling. Lck, ZAP-70 and Vav1 were required for CD25 induction and CD69 co-stimulation by α4β1 outside-in signalling; however, SLP-76 and LAT were only required for CD69 co-stimulation.
Paper: CD25 and CD69 induction by α4β1 outside-in signalling requires TCR early signalling complex proteins. Ann-Marie Cimo, et al. Biochem J. 2013 Aug 15;454(Pt 1):109-121. PMC3749870, Figure 10
Pathway figure: CD25 and CD69 induction by A4B1 outside-in signalling requires TCR early signalling complex proteins
